Reaction: NADH + H(+) + D-arabinono-1,4-lactone = aldehydo-D-arabinose + NAD(+)
Mass and charge balanced.

The same reaction in each source database:
- SABIO-RK: NAD+ + D-Arabinose = NADH + H+ + D-Arabinono-1,4-lactone
- ModelSEED: NAD + D-ARABINOSE = NADH + H+ + D-Arabinono-1,4-lactone

Names: D-arabinose:NAD+ 1-oxidoreductase; D-ARABINOSE-1-DEHYDROGENASE-RXN.c; D-arabinose 1-dehydrogenase; NAD-pentose-dehydrogenase; arabinose(fucose)dehydrogenase; pyridoxal 4-dehydrogenase; D-arabinose 1-dehydrogenase (NAD(+)); D-threo-aldose 1-dehydrogenase
EC numbers: 1.1.1.107 (pyridoxal 4-dehydrogenase); 1.1.1.116 (D-arabinose 1-dehydrogenase (NAD(+))); 1.1.1.122 (D-threo-aldose 1-dehydrogenase)
Source identifiers: SABIO-RK 1724, ModelSEED rxn19367
MetaNetX MNXR132642
